Phytoestrogens
organism not stated, Comparative Toxicogenomics Database, MeSH D048789

Interactions in context:
- Phytoestrogens binds to and results in increased activity of ESRRA protein (PMID 16515477)
